MNXR135061: UDP-galactose:galactan beta-1,4-D-galactosyltransferase

Reaction: UDP = UDP-alpha-D-galactose
Not balanced or not checked.
Compounds:
- UDP (MNXM1102128; chebi:58223), C9H11N2O12P2, charge -3, SMILES O=C1C=CN([C@@H]2O[C@H](COP(=O)([O-])OP(=O)([O-])[O-])[C@@H](O)[C@H]2O)C(=O)N1
- UDP-alpha-D-galactose (MNXM1104754; chebi:66914), C15H22N2O17P2, charge -2, SMILES O=C1C=CN([C@@H]2O[C@H](COP(=O)([O-])OP(=O)([O-])O[C@H]3O[C@H](CO)[C@H](O)[C@H](O)[C@H]3O)[C@@H](O)[C@H]2O)C(=O)N1
EC numbers: 2.4.1.-; 2.4.1.205 (galactogen 6beta-galactosyltransferase)

The same reaction in each source database:
- ModelSEED rxn05852 (UDP-galactose:galactan beta-1,4-D-galactosyltransferase; 1,6-D-galactosyltransferase; R00506; UDP-alpha-D-galactose:galactan beta-1,4-D-galactosyltransferase; UDP-galactose:galactogen 6-beta-D-galactosyltransferase; UDP-galactose:galactogen beta-1,6-D-galactosyltransferase; beta-(1-6)-D-galactosyltransferase; galactogen 6beta-galactosyltransferase; uridine diphosphogalactose-galactogen galactosyltransferase): UDP-galactose = UDP
- ModelSEED rxn42474: UDP-D-galactopyranose = UDP
